Reaction: S-adenosyl-L-homocysteine + H(+) + tRNA-containing-5Me-uridine54 = S-adenosyl-L-methionine + a uridine54 in tRNA
Mass and charge balanced.
Compounds:
- S-adenosyl-L-homocysteine (MNXM1102167; chebi:57856), C14H20N6O5S, charge 0, SMILES NC1=NC=NC2=C1N=CN2[C@@H]1O[C@H](CSCC[C@H]([NH3+])C(=O)[O-])[C@@H](O)[C@H]1O
- H(+) (MNXM1; mnx:PROTON), H, charge 1, SMILES [H+]
- tRNA-containing-5Me-uridine54 (MNXM728426; seedM:cpd28574), C10H12N2O12P2*2, charge -2, SMILES [*]OP(=O)([O-])OC[C@H]1O[C@@H](N2C=C(C)C(=O)NC2=O)[C@H](O)[C@@H]1OP(=O)([O-])O[*]
- S-adenosyl-L-methionine (MNXM1363767; chebi:59789), C15H23N6O5S, charge 1, SMILES C[S+](CC[C@H]([NH3+])C(=O)[O-])C[C@H]1O[C@@H](N2C=NC3=C2N=CN=C3N)[C@H](O)[C@@H]1O
- a uridine54 in tRNA (MNXM9193; metacycM:tRNA-with-uridine-54), C9H10N2O12P2*2, charge -2, SMILES [*]OP(=O)([O-])OC[C@H]1O[C@@H](N2C=CC(=O)NC2=O)[C@H](O)[C@@H]1OP(=O)([O-])O[*]

The same reaction in each source database:
- ModelSEED: S-Adenosyl-L-methionine + tRNA-with-uridine-54 = S-Adenosyl-homocysteine + H+ + tRNA-containing-5Me-uridine54

Names: transfer RNA uracil54 methylase; 5-methyluridine54 tRNA methyltransferase; RUMT; S-adenosyl-L-methionine:tRNA (uracil54-C5)-methyltransferase; TRNA-URACIL-5--METHYLTRANSFERASE-RXN.c; Trm2; TrmA; m5U54-methyltransferase; tRNA (uracil54-C5)-methyltransferase; tRNA uracil54 5-methyltransferase; tRNA(m5U54)methyltransferase; tRNA(uracil-54,C5)-methyltransferase; tRNA:m5U54-methyltransferase; transfer RNA uracil54 5-methyltransferase; tRNA (uracil(54)-C(5))-methyltransferase
EC numbers: 2.1.1.35 (tRNA (uracil(54)-C(5))-methyltransferase)
Source identifiers: ModelSEED rxn27392
MetaNetX MNXR178033
